20-oxo-leukotriene B4 (cpd41694) in ModelSEED biochemistry

formula C20H29O5, charge -1; SMILES O=CCCCC/C=C\C[C@@H](O)/C=C/C=C/C=C\[C@@H](O)CCCC(=O)[O-]; InChIKey LVLQYGYNBVIONY-PSPARDEHSA-M

Synonyms: (5S,6Z,8E,10E,12R,14Z)-5,12-dihydroxy-20-oxoicosa-6,8,10,14-tetraenoate

MetaCyc CPD-25997; ChEBI 90720

Formed in:
- O2 + 20-OH-LTB4 + reduced [NADPH--hemoprotein reductase] <=> 2 H2O + H+ + 20-oxo-leukotriene B4 + oxidized [NADPH--hemoprotein reductase] (rxn52670)
- O2 + 20-OH-LTB4 + Reduced flavin <=> 2 H2O + H+ + Flavin + 20-oxo-leukotriene B4 (rxn59488)
Consumed in:
- O2 + 20-oxo-leukotriene B4 + reduced [NADPH--hemoprotein reductase] <=> H2O + 2 H+ + 20-COOH-LTB4 + oxidized [NADPH--hemoprotein reductase] (rxn52671)
- O2 + Reduced flavin + 20-oxo-leukotriene B4 <=> H2O + 2 H+ + 20-COOH-LTB4 + Flavin (rxn60251)